MNXR108629: S-adenosyl-L-methionine:calmodulin-L-lysine N6-methyltransferase

Reaction: S-adenosyl-L-homocysteine (MNXM1102167) + Calmodulin N6-methyl-L-lysine (MNXM16906) + H(+) (MNXM1) = S-adenosyl-L-methionine (MNXM1363767) + Calmodulin L-lysine (MNXM96124)
Mass and charge balanced.
Compounds:
- S-adenosyl-L-homocysteine (MNXM1102167; chebi:57856), C14H20N6O5S, charge 0, SMILES NC1=NC=NC2=C1N=CN2[C@@H]1O[C@H](CSCC[C@H]([NH3+])C(=O)[O-])[C@@H](O)[C@H]1O
- Calmodulin N6-methyl-L-lysine (MNXM16906; keggC:C03941), C8H15N3O2*2, charge 0, SMILES [*]NC(=O)[C@H](CCCCNC)NC([*])=O
- H(+) (MNXM1; mnx:PROTON), H, charge 1, SMILES [H+]
- S-adenosyl-L-methionine (MNXM1363767; chebi:59789), C15H23N6O5S, charge 1, SMILES C[S+](CC[C@H]([NH3+])C(=O)[O-])C[C@H]1O[C@@H](N2C=NC3=C2N=CN=C3N)[C@H](O)[C@@H]1O
- Calmodulin L-lysine (MNXM96124; keggC:C02816), C7H13N3O2*2, charge 0, SMILES [*]NC(=O)[C@H](CCCCN)NC([*])=O
EC numbers: 2.1.1.60 (calmodulin-lysine N-methyltransferase)

The same reaction in each source database:
- KEGG R04062 (S-adenosyl-L-methionine:calmodulin-L-lysine N6-methyltransferase): S-Adenosyl-L-methionine + Calmodulin L-lysine <=> S-Adenosyl-L-homocysteine + Calmodulin N6-methyl-L-lysine
- ModelSEED rxn06570 (S-Adenosyl-L-methionine:calmodulin-L-lysine N6-methyltransferase; R04062): S-Adenosyl-L-methionine + Calmodulin L-lysine = S-Adenosyl-homocysteine + H+ + Calmodulin N6-methyl-L-lysine
